Gallic Acid (part 1 of 2)
Rattus norvegicus, Comparative Toxicogenomics Database, MeSH D005707

Gallic Acid results in increased activity of protein:
- Sult1a1, Sult2a1 (PMID 16443358)
- Mgst1 (PMID 16125204)
- Pparg (PMID 24433871)

Gallic Acid results in decreased expression of mRNA:
- Acan, Col2a1, Sox9 (PMID 26107568)

Gallic Acid results in increased expression of mRNA:
- Sult1a1, Sult2a1 (PMID 16443358)
- Mir21 (PMID 32278740)

Gallic Acid results in decreased expression of protein:
- Bcl2 (PMID 19723098)

Gallic Acid results in decreased activity of protein:
- Cyp19a1 (PMID 18310892)

Gallic Acid results in increased secretion of protein:
- Ins1 (PMID 21078310)

Interactions in context:
- Gallic Acid inhibits the reaction [ALB modified form results in increased expression of AGER protein] (PMID 24309158)
- Gallic Acid inhibits the reaction [Lead results in decreased activity of ALAD protein] (PMID 21402136)
- Gallic Acid inhibits the reaction [ALB modified form results in decreased expression of TIMP3 mRNA] (PMID 24309158)
- Gallic Acid inhibits the reaction [ALB modified form results in increased expression of MMP2 mRNA] (PMID 24309158)
- Gallic Acid inhibits the reaction [ALB modified form results in increased expression of MMP2 protein] (PMID 24309158)
- Gallic Acid inhibits the reaction [ALB modified form results in increased expression of MMP9 mRNA] (PMID 24309158)
- Gallic Acid inhibits the reaction [ALB modified form results in increased expression of MMP9 protein] (PMID 24309158)
- Gallic Acid inhibits the reaction [ALB modified form results in increased expression of NCF1 protein] (PMID 24309158)
- Gallic Acid inhibits the reaction [ALB modified form results in increased expression of TIMP1 mRNA] (PMID 24309158)
- Gallic Acid inhibits the reaction [ALB modified form results in increased expression of TIMP2 mRNA] (PMID 24309158)
- Gallic Acid inhibits the reaction [ALB modified form results in increased expression of TNF protein] (PMID 24309158)
- Gallic Acid inhibits the reaction [ALB modified form results in increased phosphorylation of MAPK1 protein] (PMID 24309158)
- Gallic Acid inhibits the reaction [ALB modified form results in increased phosphorylation of MAPK3 protein] (PMID 24309158)
- Gallic Acid inhibits the reaction [Streptozocin results in decreased expression of ALB protein] (PMID 29331653)
- Gallic Acid inhibits the reaction [Cadmium results in increased expression of ATF6 mRNA] (PMID 37886005)
- Gallic Acid inhibits the reaction [1,2-Dimethylhydrazine results in increased expression of BAX protein] (PMID 31925992)
- Gallic Acid inhibits the reaction [Cadmium results in increased expression of BAX mRNA] (PMID 37886005)
- Gallic Acid inhibits the reaction [1,2-Dimethylhydrazine results in decreased expression of BCL2 protein] (PMID 31925992)
- Gallic Acid inhibits the reaction [Cadmium results in decreased expression of BCL2 mRNA] (PMID 37886005)
- Resveratrol inhibits the reaction [Gallic Acid results in decreased expression of BCL2 protein] (PMID 19723098)
- Gallic Acid inhibits the reaction [1,2-Dimethylhydrazine results in increased expression of CASP3 protein] (PMID 31925992)
- Gallic Acid inhibits the reaction [Cadmium results in increased expression of CASP3 protein] (PMID 37886005)
- Gallic Acid inhibits the reaction [Quinolinic Acid results in increased activity of CASP3 protein] (PMID 29981346)
- Gallic Acid inhibits the reaction [1,2-Dimethylhydrazine results in decreased activity of CAT protein] (PMID 31925992)
- Gallic Acid inhibits the reaction [Cadmium results in decreased activity of CAT protein] (PMID 34237468)
- Gallic Acid inhibits the reaction [Isoproterenol results in decreased expression of CAT protein] (PMID 19146839)
- Gallic Acid inhibits the reaction [Paraquat results in decreased activity of CAT protein] (PMID 32734364)
- Gallic Acid inhibits the reaction [[Streptozocin co-treated with Dietary Fats] results in decreased activity of CAT protein] (PMID 26341651)
- Gallic Acid inhibits the reaction [Streptozocin results in decreased activity of CAT protein] (PMID 29331653)
- Gallic Acid inhibits the reaction [Thioacetamide results in decreased activity of CAT protein] (PMID 32278740)
- Gallic Acid inhibits the reaction [Zearalenone results in decreased activity of CAT protein] (PMID 34723416)
- Gallic Acid inhibits the reaction [8-sulfocholecystokinin octapeptide results in increased activity of CCKAR protein] (PMID 24630973)
- Gallic Acid analog inhibits the reaction [Indomethacin results in increased expression of CCL2 mRNA] (PMID 23892052)
- Gallic Acid inhibits the reaction [Isoproterenol results in increased secretion of [CKM protein binds to CKB protein]] (PMID 19146839)
- Gallic Acid inhibits the reaction [Bortezomib results in decreased expression of CTSB protein] (PMID 40112248)
- Gallic Acid inhibits the reaction [Bortezomib results in decreased expression of CTSD protein] (PMID 40112248)
- Gallic Acid inhibits the reaction [Bortezomib results in decreased expression of CTSG protein] (PMID 40112248)
- Gallic Acid inhibits the reaction [Cadmium results in increased expression of DDIT3 mRNA] (PMID 37886005)
- Gallic Acid inhibits the reaction [[Streptozocin co-treated with Dietary Fats] results in increased expression of FN1 protein] (PMID 26341651)
- Gallic Acid inhibits the reaction [Zearalenone results in decreased expression of FSHB protein] (PMID 34723416)
- Gallic Acid inhibits the reaction [Zearalenone results in decreased activity of G6PD protein] (PMID 34723416)
- Gallic Acid inhibits the reaction [Paraquat results in increased expression of GOT1 protein] (PMID 32734364)
- [Gallic Acid co-treated with Dietary Fats co-treated with Dust] affects the expression of GPT protein (PMID 34745924)
- Gallic Acid inhibits the reaction [Cadmium results in increased expression of GPT protein] (PMID 37886005)
- Gallic Acid inhibits the reaction [Dust results in increased expression of GPT protein] (PMID 33953864)
- Gallic Acid inhibits the reaction [Paraquat results in increased expression of GPT protein] (PMID 32734364)
- Gallic Acid inhibits the reaction [1,2-Dimethylhydrazine results in decreased activity of GSR protein] (PMID 31925992)
- Gallic Acid inhibits the reaction [Isoproterenol results in decreased expression of GSR protein] (PMID 19146839)
- Gallic Acid inhibits the reaction [[Streptozocin co-treated with Dietary Fats] results in decreased activity of GSR protein] (PMID 26341651)
- Gallic Acid affects the reaction [[Dietary Fats co-treated with Dust] affects the expression of HMOX1 mRNA] (PMID 34745924)
- Gallic Acid analog inhibits the reaction [Indomethacin results in increased expression of and results in increased activity of HMOX1 protein] (PMID 23892052)
- [Gallic Acid co-treated with Dust] results in increased expression of HMOX1 mRNA (PMID 33953864)
- Gallic Acid inhibits the reaction [Cadmium results in increased expression of HSPA5 mRNA] (PMID 37886005)
- Gallic Acid analog inhibits the reaction [Indomethacin results in increased expression of ICAM1 mRNA] (PMID 23892052)
- Gallic Acid inhibits the reaction [Cadmium results in increased expression of IFNG protein] (PMID 37886005)
- Gallic Acid inhibits the reaction [Cadmium results in increased expression of IL10 protein] (PMID 37886005)
- Gallic Acid analog inhibits the reaction [Indomethacin results in increased expression of IL1B mRNA] (PMID 23892052)
- Gallic Acid inhibits the reaction [Cadmium results in increased expression of IL1B protein] (PMID 37886005)
- Gallic Acid inhibits the reaction [cobaltous chloride results in increased expression of IL1B protein] (PMID 31362009)
- Gallic Acid inhibits the reaction [Glucose results in increased secretion of IL1B protein] (PMID 26341651)
- Gallic Acid inhibits the reaction [Paraquat results in increased expression of IL1B mRNA] (PMID 32734364)
- Gallic Acid inhibits the reaction [Paraquat results in increased expression of IL1B protein] (PMID 32734364)
- Gallic Acid inhibits the reaction [Quinolinic Acid results in increased expression of IL1B protein] (PMID 29981346)
- Gallic Acid inhibits the reaction [[Streptozocin co-treated with Dietary Fats] results in increased expression of IL1B protein] (PMID 26341651)
- Gallic Acid inhibits the reaction [Cadmium results in decreased expression of IL4 protein] (PMID 37886005)
- Gallic Acid affects the reaction [[Dietary Fats co-treated with Dust] affects the expression of IL6 mRNA] (PMID 34745924)
- Gallic Acid inhibits the reaction [Cadmium results in increased expression of IL6 protein] (PMID 37886005)
- Gallic Acid inhibits the reaction [Glucose results in increased secretion of IL6 protein] (PMID 26341651)
- Gallic Acid inhibits the reaction [Quinolinic Acid results in increased expression of IL6 protein] (PMID 29981346)
- Gallic Acid inhibits the reaction [[Streptozocin co-treated with Dietary Fats] results in increased expression of IL6 protein] (PMID 26341651)
- Gallic Acid inhibits the reaction [Bortezomib results in decreased expression of LAMP1 protein] (PMID 40112248)
- Gallic Acid inhibits the reaction [Isoproterenol results in increased secretion of LDHA protein] (PMID 19146839)
- Gallic Acid inhibits the reaction [Isoproterenol results in increased secretion of LDHB protein] (PMID 19146839)
- Gallic Acid inhibits the reaction [Zearalenone results in decreased expression of LHB protein] (PMID 34723416)
- Gallic Acid inhibits the reaction [Bortezomib results in increased expression of MAP1LC3A protein] (PMID 40112248)
- 1,1-diphenyl-2-picrylhydrazyl inhibits the reaction [Gallic Acid results in increased activity of MGST1 protein] (PMID 16125204)
- Cyclosporine inhibits the reaction [Gallic Acid results in increased activity of MGST1 protein] (PMID 19111564)
- Dithiothreitol inhibits the reaction [Gallic Acid results in increased activity of MGST1 protein] (PMID 16125204)
- ferric chloride inhibits the reaction [Gallic Acid results in increased activity of MGST1 protein] (PMID 16125204)
- Gallic Acid results in increased oxidation of and results in increased activity of MGST1 protein (PMID 19111564)
- Hemin inhibits the reaction [Gallic Acid results in increased activity of MGST1 protein] (PMID 19111564)
- sodium arsenite inhibits the reaction [Gallic Acid results in increased activity of MGST1 protein] (PMID 16125204)
- triethylenediamine inhibits the reaction [Gallic Acid results in increased activity of MGST1 protein] (PMID 19111564)
- Gallic Acid affects the reaction [[Dietary Fats co-treated with Dust] affects the expression of MIR122 mRNA] (PMID 34745924)
- Gallic Acid inhibits the reaction [Dust results in increased expression of MIR122 mRNA] (PMID 33953864)
- Gallic Acid inhibits the reaction [Thioacetamide results in decreased expression of MIR200A mRNA] (PMID 32278740)
- Gallic Acid inhibits the reaction [Thioacetamide results in increased expression of MIR21 mRNA] (PMID 32278740)
- Gallic Acid inhibits the reaction [Thioacetamide results in decreased expression of MIR30A mRNA] (PMID 32278740)
- Gallic Acid affects the reaction [[Dietary Fats co-treated with Dust] affects the expression of MIR34A mRNA] (PMID 34745924)
- Gallic Acid inhibits the reaction [Dust results in increased expression of MIR34A mRNA] (PMID 33953864)
- Gallic Acid analog inhibits the reaction [Indomethacin results in increased activity of MPO protein] (PMID 23892052)
- Gallic Acid inhibits the reaction [Zearalenone results in increased activity of MPO protein] (PMID 34723416)
- Gallic Acid inhibits the reaction [Cadmium results in increased expression of MYH7 mRNA] (PMID 34237468)
- Gallic Acid affects the reaction [[Dietary Fats co-treated with Dust] affects the expression of NFE2L2 mRNA] (PMID 34745924)
- [Gallic Acid co-treated with Dust] results in increased expression of NFE2L2 mRNA (PMID 33953864)
- Gallic Acid inhibits the reaction [1,2-Dimethylhydrazine results in increased expression of NOS2 protein] (PMID 31925992)
- Gallic Acid inhibits the reaction [Cadmium results in increased expression of NPPA mRNA] (PMID 34237468)
- Gallic Acid inhibits the reaction [Cadmium results in increased expression of NPPB mRNA] (PMID 34237468)
- Gallic Acid inhibits the reaction [1,2-Dimethylhydrazine results in increased expression of PCNA protein] (PMID 31925992)
- Gallic Acid inhibits the reaction [1,2-Dimethylhydrazine results in increased expression of PTGS2 protein] (PMID 31925992)
- Gallic Acid inhibits the reaction [1,2-Dimethylhydrazine results in increased expression of RELA protein] (PMID 31925992)
- Gallic Acid inhibits the reaction [Glucose results in increased expression of RELA protein] (PMID 26341651)
- Gallic Acid inhibits the reaction [[Streptozocin co-treated with Dietary Fats] results in increased expression of RELA protein] (PMID 26341651)
- Gallic Acid inhibits the reaction [Thioacetamide results in increased phosphorylation of SMAD3 protein] (PMID 32278740)
- Gallic Acid inhibits the reaction [Paraquat results in decreased activity of SOD1 protein] (PMID 32734364)
- Gallic Acid inhibits the reaction [Bortezomib results in increased expression of SQSTM1 protein] (PMID 40112248)
- Gallic Acid inhibits the reaction [Bortezomib results in increased phosphorylation of and affects the localization of TFEB protein] (PMID 40112248)
- Gallic Acid inhibits the reaction [[Streptozocin co-treated with Dietary Fats] results in increased expression of TGFB1 protein] (PMID 26341651)
- Gallic Acid inhibits the reaction [Streptozocin results in increased expression of TGFB1 protein] (PMID 29331653)
- Gallic Acid inhibits the reaction [Thioacetamide results in increased expression of TGFB1 protein] (PMID 32278740)
- Gallic Acid affects the reaction [[Dietary Fats co-treated with Dust] affects the expression of TNF mRNA] (PMID 34745924)
- Gallic Acid inhibits the reaction [Cadmium results in increased expression of TNF protein] (PMID 37886005)
- Gallic Acid inhibits the reaction [cobaltous chloride results in increased expression of TNF protein] (PMID 31362009)
- Gallic Acid inhibits the reaction [Dust results in increased expression of TNF mRNA] (PMID 33953864)
- Gallic Acid inhibits the reaction [Glucose results in increased secretion of TNF protein] (PMID 26341651)
- Gallic Acid inhibits the reaction [[Streptozocin co-treated with Dietary Fats] results in increased expression of TNF protein] (PMID 26341651)
- Gallic Acid inhibits the reaction [Zearalenone results in increased expression of TNF protein] (PMID 34723416)
- Gallic Acid inhibits the reaction [Isoproterenol results in increased secretion of TNNT2 protein] (PMID 19146839)
- Gallic Acid inhibits the reaction [Zearalenone results in decreased expression of TSHB protein] (PMID 34723416)
- Gallic Acid analog inhibits the reaction [Indomethacin results in increased expression of VCAM1 mRNA] (PMID 23892052)
- Gallic Acid inhibits the reaction [Cadmium results in increased expression of XBP1 mRNA] (PMID 37886005)
- Gallic Acid inhibits the reaction [Zearalenone results in increased activity of XDH protein] (PMID 34723416)

Effects on cell and tissue processes:
- Gallic Acid inhibits the reaction [Zearalenone results in decreased acid phosphatase activity], in Testis (PMID 34723416)
- Gallic Acid inhibits the reaction [Zearalenone results in decreased alkaline phosphatase activity], in Testis (PMID 34723416)
- [Gallic Acid results in decreased cellular response to gamma radiation] which affects apoptotic chromosome condensation, in Kidney (PMID 38894622)
- Gallic Acid inhibits the reaction [Bortezomib results in decreased autophagy], in Schwann Cells, Cell Line (PMID 40112248)
- Gallic Acid inhibits the reaction [[Cadmium results in decreased catalase activity] which results in decreased activity of CAT protein], in Heart Ventricles (PMID 34237468)
- Gallic Acid inhibits the reaction [[Cadmium results in decreased catalase activity] which results in decreased activity of CAT protein], in Liver (PMID 37886005)
- Gallic Acid results in increased cell population proliferation, in Kidney Glomerulus (PMID 36272503)
- Gallic Acid inhibits the reaction [Celecoxib results in decreased cellular metabolic process], in Myocytes, Cardiac, Cells, Cultured (PMID 34715756)
- Gallic Acid results in decreased cellular response to gamma radiation, in Serum (PMID 38894622)
- Gallic Acid results in decreased cellular response to gamma radiation, in Kidney (PMID 38894622)
- [Gallic Acid results in decreased cellular response to gamma radiation] which affects detection of oxidative stress, in Kidney (PMID 38894622)
- [[Gallic Acid results in decreased cellular response to gamma radiation] which affects detection of oxidative stress] which affects the abundance of Glutathione, in Kidney (PMID 38894622)
- [[Gallic Acid results in decreased cellular response to gamma radiation] which affects detection of oxidative stress] which affects the abundance of Nitrogen Oxides, in Kidney (PMID 38894622)
- [[Gallic Acid results in decreased cellular response to gamma radiation] which affects detection of oxidative stress] which affects the abundance of Thiobarbituric Acid Reactive Substances, in Kidney (PMID 38894622)
- [[Gallic Acid results in decreased cellular response to gamma radiation] which affects detection of oxidative stress] which affects the expression of NFE2L2 protein, in Kidney (PMID 38894622)
- [Gallic Acid results in decreased cellular response to gamma radiation] which affects lactate dehydrogenase activity, in Serum (PMID 38894622)
- [Gallic Acid results in decreased cellular response to gamma radiation] which affects necrotic cell death, in Kidney (PMID 38894622)
- [Gallic Acid results in decreased cellular response to gamma radiation] which affects the abundance of Creatinine, in Serum (PMID 38894622)
- [Gallic Acid results in decreased cellular response to gamma radiation] which affects the abundance of Uric Acid, in Serum (PMID 38894622)
- [Gallic Acid results in decreased cellular response to gamma radiation] which affects the cleavage of NOTCH1 protein, in Kidney (PMID 38894622)
- [Gallic Acid results in decreased cellular response to gamma radiation] which affects the phosphorylation of AKT1 protein, in Kidney (PMID 38894622)
- [Gallic Acid results in decreased cellular response to gamma radiation] which affects the phosphorylation of GSK3B protein, in Kidney (PMID 38894622)
